SEG1 (SGD:S000004692)
Organism: Saccharomyces cerevisiae S288C
Type: Gene Ontology causal activity model

Annotated activities:
- SEG1 acts in eisosome assembly [mutant phenotype: PMID 22869600]
- SEG1 has no recorded molecular function [no data found: GO_REF:0000015]
Other statements:
- SEG1 (located in cell periphery) [high throughput direct assay: PMID 26928762]
- SEG1 (located in cytoplasm) [high throughput direct assay: PMID 11914276]
- SEG1 (located in eisosome) [direct assay: PMID 22869600]